Amoxicillin Action Pathway (SMP0125893, PW127465)

Organism: Helicobacter pylori
Category: Metabolite Pathway / Drug Action

Compounds and other labels in the diagram
Amoxicillin; D-Alanine; D-Aspartic acid; Penicillin; Peptide

Summary
Amoxicillin is a penicillin derivative used for the treatment of infections caused by gram-positive bacteria, in particular streptococcal bacteria causing upper respiratory tract infections. Amoxicillin alone is indicated to treat susceptible bacterial infections of the ear, nose, throat, genitourinary tract, skin, skin structure, and lower respiratory tract. Amoxicillin is given with calvulanic acid to treat acute bacterial sinusitis, community acquired pneumonia, lower respiratory tract infections, acute bacterial otitis media, skin and skin structure infections, and urinary tract infections. Amoxicillin is given with omeprazole in the treatment of Helicobacter pylori (H. pylori) infection. Amoxicillin competitively inhibits penicillin-binding protein 1 and other high molecular weight penicillin binding proteins. Penicillin bind proteins are responsible for glycosyltransferase and transpeptidase reactions that lead to cross-linking of D-alanine and D-aspartic acid in bacterial cell walls. Without the action of penicillin binding proteins, bacteria upregulate autolytic enzymes and are unable to build and repair the cell wall, leading to bacteriocidal action.

References
PMID 29489203